ATP synthase-coupling factor 6, mitochondrial (gene ATP5J, UniProt P02721, BMDBP00770)

Organism: Bos taurus
Type: enzyme
General function: Involved in hydrogen ion transmembrane transporter acti
Specific function: Mitochondrial membrane ATP synthase (F(1)F(0) ATP synthase or Complex V) produces ATP from ADP in the presence of a proton gradient across the membrane which is generated by electron transport complexes of the respiratory chain. F-type ATPases consist of two structural domains, F(1) - containing the extramembraneous catalytic core and F(0) - containing the membrane proton channel, linked together by a central stalk and a peripheral stalk. During catalysis, ATP synthesis in the catalytic domain of F(1) is coupled via a rotary mechanism of the central stalk subunits to proton translocation. Part of the complex F(0) domain and the peripheric stalk, which acts as a stator to hold the catalytic alpha(3)beta(3) subcomplex and subunit a/ATP6 static relative to the rotary elements. Also involved in the restoration of oligomycin-sensitive ATPase activity to depleted F1-F0 complexes.

Associated metabolites
Hydrogen